Equation: (15S)-hydroperoxy-(5Z,8Z,11Z,13E)-eicosatetraenoate = 15-oxo-(5Z,8Z,11Z,13E)-eicosatetraenoate + H2O
Left side:
- (15S)-hydroperoxy-(5Z,8Z,11Z,13E)-eicosatetraenoate [15(S)-HPETE(1−)]: CHEBI:57446; formula C20H31O4, charge -1; SMILES CCCCC[C@@H](/C=C/C=C\C/C=C\C/C=C\CCCC(=O)[O-])OO
Right side:
- 15-oxo-(5Z,8Z,11Z,13E)-eicosatetraenoate [15-oxo-ETE(1−)]: CHEBI:57410; formula C20H29O3, charge -1; SMILES CCCCCC(=O)/C=C/C=C\C/C=C\C/C=C\CCCC(=O)[O-]
- H2O [water]: CHEBI:15377; formula H2O, charge 0; SMILES O
Reaction SMILES (left to right): CCCCC[C@@H](/C=C/C=C\C/C=C\C/C=C\CCCC(=O)[O-])OO>>CCCCCC(=O)/C=C/C=C\C/C=C\C/C=C\CCCC(=O)[O-].[H]O[H]
Status: approved, chemically balanced.
Specific form of: a hydroperoxyeicosatetraenoate = an oxoeicosatetraenoate + H2O (RHEA:55556)

Enzymes curated in Swiss-Prot (44 proteins, 18 organisms):
- Homo sapiens (Human): CYP1A1 (P04798; physiological direction left-to-right; experimental; PMID:21068195); CYP1A2 (P05177; physiological direction left-to-right; experimental; PMID:21068195); TBXAS1 (P24557; physiological direction left-to-right; experimental; PMID:17459323); PTGIS (Q16647; physiological direction left-to-right; experimental; PMID:17459323); CYP1B1 (Q16678; physiological direction left-to-right; experimental; PMID:21068195); CYP2S1 (Q96SQ9; physiological direction left-to-right; experimental; PMID:21068195); ALOXE3 (Q9BYJ1; physiological direction left-to-right; experimental; PMID:12881489)
- Balaenoptera acutorostrata (Common minke whale) (Balaena rostrata): CYP1A2 (Q3LFT9; physiological direction left-to-right; by similarity); CYP1A1 (Q3LFU0; physiological direction left-to-right; by similarity)
- Bos taurus (Bovine): PTGIS (Q29626; by similarity); TBXAS1 (Q2KIG5; physiological direction left-to-right; by similarity)
- Callithrix jacchus (White-tufted-ear marmoset) (Simia Jacchus): CYP1A2 (O77810; physiological direction left-to-right; by similarity)
- Canis lupus familiaris (Dog) (Canis familiaris): CYP1A1 (P56590; physiological direction left-to-right; by similarity); CYP1A2 (P56592; physiological direction left-to-right; by similarity)
- Cavia porcellus (Guinea pig): CYP1A1 (Q06367; physiological direction left-to-right; by similarity); CYP1A2 (Q64391; physiological direction left-to-right; by similarity)
- Danio rerio (Zebrafish) (Brachydanio rerio): ptgis (F1RE08; by similarity)
- Felis catus (Cat) (Felis silvestris catus): CYP1A2 (Q5KQT6; physiological direction left-to-right; by similarity); CYP1A1 (Q5KQT7; physiological direction left-to-right; by similarity)
- Macaca fascicularis (Crab-eating macaque) (Cynomolgus monkey): CYP1A2 (O77809; physiological direction left-to-right; by similarity); CYP1A1 (P33616; physiological direction left-to-right; by similarity); TBXAS1 (Q2PG45; physiological direction left-to-right; by similarity)
- Macaca fuscata fuscata (Japanese macaque): CYP1A2 (Q4H4C3; physiological direction left-to-right; by similarity)
- Macaca mulatta (Rhesus macaque): CYP1A1 (Q6GUR1; physiological direction left-to-right; by similarity)
- Mesocricetus auratus (Golden hamster): CYP1A2 (P24453; physiological direction left-to-right; by similarity); CYP1A1 (Q00557; physiological direction left-to-right; by similarity)
- Mus musculus (Mouse): Ptgis (O35074; by similarity); Cyp1a1 (P00184; physiological direction left-to-right; by similarity); Cyp1a2 (P00186; physiological direction left-to-right; by similarity); Tbxas1 (P36423; physiological direction left-to-right; by similarity); Cyp1b1 (Q64429; physiological direction left-to-right; by similarity); Cyp2s1 (Q9DBX6; physiological direction left-to-right; by similarity); Aloxe3 (Q9WV07; physiological direction left-to-right; by similarity)
- Oryctolagus cuniculus (Rabbit): CYP1A2 (P00187; physiological direction left-to-right; by similarity); CYP1A1 (P05176; physiological direction left-to-right; by similarity)
- Ovis aries (Sheep): CYP1A1 (P56591; physiological direction left-to-right; by similarity)
- Pongo abelii (Sumatran orangutan) (Pongo pygmaeus abelii): CYP1A2 (Q5RBQ1; physiological direction left-to-right; by similarity)
- Rattus norvegicus (Rat): Aloxe3 (D3ZKX9; physiological direction left-to-right; by similarity); Cyp1a1 (P00185; physiological direction left-to-right; by similarity); Cyp1a2 (P04799; physiological direction left-to-right; by similarity); Tbxas1 (P49430; physiological direction left-to-right; by similarity); Ptgis (Q62969; by similarity); Cyp1b1 (Q64678; physiological direction left-to-right; by similarity)
- Sus scrofa (Pig): TBXAS1 (P47787; physiological direction left-to-right; by similarity)

Literature: PMID:17459323, PMID:12881489, PMID:21068195

Enzyme classification: EC 4.2.1.152, hydroperoxy icosatetraenoate dehydratase
Gene Ontology function: GO:0106256 hydroperoxy icosatetraenoate dehydratase activity
Rhea entry RHEA:48636.
